MNXR122589: RXN-9020.c

Reaction: S-adenosyl-L-homocysteine (MNXM1102167) + H(+) (MNXM1) + 3,5-dihydroxyanisole (MNXM9963) = S-adenosyl-L-methionine (MNXM1363767) + 1,3,5-trihydroxybenzene (MNXM1769)
Mass and charge balanced.
Compounds:
- S-adenosyl-L-homocysteine (MNXM1102167; chebi:57856), C14H20N6O5S, charge 0, SMILES NC1=NC=NC2=C1N=CN2[C@@H]1O[C@H](CSCC[C@H]([NH3+])C(=O)[O-])[C@@H](O)[C@H]1O
- H(+) (MNXM1; mnx:PROTON), H, charge 1, SMILES [H+]
- 3,5-dihydroxyanisole (MNXM9963; chebi:136806), C7H8O3, charge 0, SMILES COC1=CC(O)=CC(O)=C1
- S-adenosyl-L-methionine (MNXM1363767; chebi:59789), C15H23N6O5S, charge 1, SMILES C[S+](CC[C@H]([NH3+])C(=O)[O-])C[C@H]1O[C@@H](N2C=NC3=C2N=CN=C3N)[C@H](O)[C@@H]1O
- 1,3,5-trihydroxybenzene (MNXM1769; chebi:16204), C6H6O3, charge 0, SMILES OC1=CC(O)=CC(O)=C1
EC numbers: 2.1.1

The same reaction in each source database:
- MetaCyc RXN-9020: S-adenosyl-L-methionine + phloroglucinol => H+ + 3,5-dihydroxyanisole + S-adenosyl-L-homocysteine
- Rhea 80539: 1,3,5-trihydroxybenzene + S-adenosyl-L-methionine = 3,5-dihydroxyanisole + S-adenosyl-L-homocysteine + H(+)
- ModelSEED rxn25310 (RXN-9020.c): S-Adenosyl-L-methionine + Phloroglucinol = S-Adenosyl-homocysteine + H+ + 3,5-Dihydroxyanisole
